Curated chemical-gene interactions, Comparative Toxicogenomics Database (part 6 of 7)
Organism: Mus musculus

- [the compound co-treated with Cholesterol, Dietary co-treated with Dietary Sucrose co-treated with Fructose co-treated with Glucose] results in increased expression of RARRES2 mRNA (PMID 37567420)
- [the compound co-treated with Cholesterol, Dietary co-treated with Dietary Sucrose co-treated with Fructose co-treated with Glucose co-treated with 2,4-Dichlorophenoxyacetic Acid] results in decreased expression of RASL12 mRNA (PMID 37567420)
- [the compound co-treated with Cholesterol, Dietary co-treated with Dietary Sucrose co-treated with Fructose co-treated with Glucose] results in increased expression of RASL12 mRNA (PMID 37567420)
- [the compound co-treated with Cholesterol, Dietary co-treated with Dietary Sucrose co-treated with Fructose co-treated with Glucose co-treated with Herbicides] results in increased expression of RBM3OS mRNA (PMID 37567420)
- [the compound co-treated with Cholesterol, Dietary co-treated with Dietary Sucrose co-treated with Fructose co-treated with Glucose co-treated with 2,4-Dichlorophenoxyacetic Acid] results in increased expression of RBPJL mRNA (PMID 37567420)
- [the compound co-treated with Cholesterol, Dietary co-treated with Dietary Sucrose co-treated with Fructose co-treated with Glucose co-treated with 2,4-Dichlorophenoxyacetic Acid] results in decreased expression of RD3 mRNA (PMID 37567420)
- [the compound co-treated with Cholesterol, Dietary co-treated with Dietary Sucrose co-treated with Fructose co-treated with Glucose co-treated with 2,4-Dichlorophenoxyacetic Acid] results in increased expression of RECQL4 mRNA (PMID 37567420)
- [the compound co-treated with Cholesterol, Dietary co-treated with Dietary Sucrose co-treated with Fructose co-treated with Glucose co-treated with Herbicides] results in increased expression of RETN mRNA (PMID 37567420)
- [the compound co-treated with Cholesterol, Dietary co-treated with Dietary Sucrose co-treated with Fructose co-treated with Glucose co-treated with Herbicides] results in decreased expression of RHD mRNA (PMID 37567420)
- [the compound co-treated with Cholesterol, Dietary co-treated with Dietary Sucrose co-treated with Fructose co-treated with Glucose] results in decreased expression of RHOX6 mRNA (PMID 37567420)
- [the compound co-treated with Cholesterol, Dietary co-treated with Dietary Sucrose co-treated with Fructose co-treated with Glucose co-treated with Glyphosate] results in increased expression of RIBC2 mRNA (PMID 37567420)
- [the compound co-treated with Cholesterol, Dietary co-treated with Dietary Sucrose co-treated with Fructose co-treated with Glucose co-treated with 2,4-Dichlorophenoxyacetic Acid] results in increased expression of RMI2 mRNA (PMID 37567420)
- [the compound co-treated with Cholesterol, Dietary co-treated with Dietary Sucrose co-treated with Fructose co-treated with Glucose] results in decreased expression of RNF180 mRNA (PMID 37567420)
- [the compound co-treated with Cholesterol, Dietary co-treated with Dietary Sucrose co-treated with Fructose co-treated with Glucose] results in decreased expression of RNF24 mRNA (PMID 37567420)
- [the compound co-treated with Cholesterol, Dietary co-treated with Dietary Sucrose co-treated with Fructose co-treated with Glucose co-treated with Herbicides] results in decreased expression of RPL15-PS6 mRNA (PMID 37567420)
- [the compound co-treated with Cholesterol, Dietary co-treated with Dietary Sucrose co-treated with Fructose co-treated with Glucose] results in decreased expression of RPL19-PS3 mRNA (PMID 37567420)
- [the compound co-treated with Cholesterol, Dietary co-treated with Dietary Sucrose co-treated with Fructose co-treated with Glucose] results in increased expression of RPL26-PS6 mRNA (PMID 37567420)
- [the compound co-treated with Cholesterol, Dietary co-treated with Dietary Sucrose co-treated with Fructose co-treated with Glucose] results in decreased expression of RPL9-PS1 mRNA (PMID 37567420)
- [the compound co-treated with Cholesterol, Dietary co-treated with Dietary Sucrose co-treated with Fructose co-treated with Glucose co-treated with Glyphosate] results in decreased expression of RPS11-PS2 mRNA (PMID 37567420)
- [the compound co-treated with Cholesterol, Dietary co-treated with Dietary Sucrose co-treated with Fructose co-treated with Glucose] results in decreased expression of RPS15A-PS4 mRNA (PMID 37567420)
- [the compound co-treated with Cholesterol, Dietary co-treated with Dietary Sucrose co-treated with Fructose co-treated with Glucose] results in increased expression of RPS27A-PS1 mRNA (PMID 37567420)
- [the compound co-treated with Cholesterol, Dietary co-treated with Dietary Sucrose co-treated with Fructose co-treated with Glucose co-treated with 2,4-Dichlorophenoxyacetic Acid] results in decreased expression of RPTN mRNA (PMID 37567420)
- [the compound co-treated with Cholesterol, Dietary co-treated with Dietary Sucrose co-treated with Fructose co-treated with Glucose] results in increased expression of RTN4RL2 mRNA (PMID 37567420)
- [the compound co-treated with Cholesterol, Dietary co-treated with Dietary Sucrose co-treated with Fructose co-treated with Glucose co-treated with Glyphosate] results in increased expression of RTP4 mRNA (PMID 37567420)
- [the compound co-treated with Cholesterol, Dietary co-treated with Dietary Sucrose co-treated with Fructose co-treated with Glucose] results in increased expression of RUBCNL mRNA (PMID 37567420)
- [the compound co-treated with Cholesterol, Dietary co-treated with Dietary Sucrose co-treated with Fructose co-treated with Glucose co-treated with Glyphosate] results in increased expression of RUNX3 mRNA (PMID 37567420)
- [the compound co-treated with Cholesterol, Dietary co-treated with Dietary Sucrose co-treated with Fructose co-treated with Glucose co-treated with Herbicides] results in decreased expression of S100A14 mRNA (PMID 37567420)
- [the compound co-treated with Cholesterol, Dietary co-treated with Dietary Sucrose co-treated with Fructose co-treated with Glucose] results in increased expression of S100A14 mRNA (PMID 37567420)
- [the compound co-treated with Cholesterol, Dietary co-treated with Dietary Sucrose co-treated with Fructose co-treated with Glucose] results in increased expression of S100B mRNA (PMID 37567420)
- [the compound co-treated with Cholesterol, Dietary co-treated with Dietary Sucrose co-treated with Fructose co-treated with Glucose] results in increased expression of SAA4 mRNA (PMID 37567420)
- [the compound co-treated with Cholesterol, Dietary co-treated with Dietary Sucrose co-treated with Fructose co-treated with Glucose] results in increased expression of SAMD15 mRNA (PMID 37567420)
- [the compound co-treated with Cholesterol, Dietary co-treated with Dietary Sucrose co-treated with Fructose co-treated with Glucose co-treated with Glyphosate] results in increased expression of SASH3 mRNA (PMID 37567420)
- [the compound co-treated with Cholesterol, Dietary co-treated with Dietary Sucrose co-treated with Fructose co-treated with Glucose co-treated with 2,4-Dichlorophenoxyacetic Acid] results in decreased expression of SBSN mRNA (PMID 37567420)
- [the compound co-treated with Cholesterol, Dietary co-treated with Dietary Sucrose co-treated with Fructose co-treated with Glucose co-treated with Glyphosate] results in decreased expression of SCAMP4 mRNA (PMID 37567420)
- [the compound co-treated with Cholesterol, Dietary co-treated with Dietary Sucrose co-treated with Fructose co-treated with Glucose co-treated with 2,4-Dichlorophenoxyacetic Acid] results in increased expression of SCARNA17 mRNA (PMID 37567420)
- [the compound co-treated with Cholesterol co-treated with Sucrose co-treated with Atrazine] results in increased expression of SCD1 mRNA (PMID 24440342)
- [the compound co-treated with Cholesterol co-treated with Sucrose co-treated with cypermethrin] results in increased expression of SCD1 mRNA (PMID 24440342)
- [the compound co-treated with Cholesterol, Dietary co-treated with Dietary Sucrose co-treated with Fructose co-treated with Glucose co-treated with Glyphosate] results in increased expression of SCGB2B25-PS mRNA (PMID 37567420)
- [the compound co-treated with Cholesterol, Dietary co-treated with Dietary Sucrose co-treated with Fructose co-treated with Glucose] results in decreased expression of SCN4A mRNA (PMID 37567420)
- [the compound co-treated with Cholesterol, Dietary co-treated with Dietary Sucrose co-treated with Fructose co-treated with Glucose] results in decreased expression of SEC14L3 mRNA (PMID 37567420)
- [the compound co-treated with Cholesterol, Dietary co-treated with Dietary Sucrose co-treated with Fructose co-treated with Glucose] results in decreased expression of SEC14L4 mRNA (PMID 37567420)
- [the compound co-treated with Cholesterol, Dietary co-treated with Dietary Sucrose co-treated with Fructose co-treated with Glucose] results in increased expression of SERPINA1A mRNA (PMID 37567420)
- [the compound co-treated with Cholesterol, Dietary co-treated with Dietary Sucrose co-treated with Fructose co-treated with Glucose co-treated with Glyphosate] results in increased expression of SERPINA3F mRNA (PMID 37567420)
- [the compound co-treated with Cholesterol, Dietary co-treated with Dietary Sucrose co-treated with Fructose co-treated with Glucose] results in increased expression of SERPINA3N mRNA (PMID 37567420)
- [the compound co-treated with Cholesterol, Dietary co-treated with Dietary Sucrose co-treated with Fructose co-treated with Glucose co-treated with Herbicides] results in decreased expression of SERPINC1 mRNA (PMID 37567420)
- [the compound co-treated with Cholesterol, Dietary co-treated with Dietary Sucrose co-treated with Fructose co-treated with Glucose] results in increased expression of SERPINC1 mRNA (PMID 37567420)
- [the compound co-treated with Cholesterol, Dietary co-treated with Dietary Sucrose co-treated with Fructose co-treated with Glucose] results in increased expression of SERPINF1 mRNA (PMID 37567420)
- [the compound co-treated with Cholesterol, Dietary co-treated with Dietary Sucrose co-treated with Fructose co-treated with Glucose] results in increased expression of SFRP2 mRNA (PMID 37567420)
- [the compound co-treated with Cholesterol, Dietary co-treated with Dietary Sucrose co-treated with Fructose co-treated with Glucose co-treated with Herbicides] results in increased expression of SHC3 mRNA (PMID 37567420)
- [the compound co-treated with Cholesterol, Dietary co-treated with Dietary Sucrose co-treated with Fructose co-treated with Glucose] results in decreased expression of SHC3 mRNA (PMID 37567420)
- [the compound co-treated with Cholesterol, Dietary co-treated with Dietary Sucrose co-treated with Fructose co-treated with Glucose] results in increased expression of SHCBP1L mRNA (PMID 37567420)
- [the compound co-treated with Cholesterol, Dietary co-treated with Dietary Sucrose co-treated with Fructose co-treated with Glucose] results in increased expression of SHISAL1 mRNA (PMID 37567420)
- [the compound co-treated with Cholesterol, Dietary co-treated with Dietary Sucrose co-treated with Fructose co-treated with Glucose] results in increased expression of SIGLEC1 mRNA (PMID 37567420)
- [the compound co-treated with Cholesterol, Dietary co-treated with Dietary Sucrose co-treated with Fructose co-treated with Glucose co-treated with 2,4-Dichlorophenoxyacetic Acid] results in decreased expression of SIK1 mRNA (PMID 37567420)
- [the compound co-treated with Cholesterol, Dietary co-treated with Dietary Sucrose co-treated with Fructose co-treated with Glucose] results in decreased expression of SIT1 mRNA (PMID 37567420)
- [the compound co-treated with Cholesterol, Dietary co-treated with Dietary Sucrose co-treated with Fructose co-treated with Glucose] results in decreased expression of SLAMF1 mRNA (PMID 37567420)
- [the compound co-treated with Cholesterol, Dietary co-treated with Dietary Sucrose co-treated with Fructose co-treated with Glucose co-treated with Glyphosate] results in increased expression of SLAMF8 mRNA (PMID 37567420)
- [the compound co-treated with Cholesterol, Dietary co-treated with Dietary Sucrose co-treated with Fructose co-treated with Glucose] results in increased expression of SLC16A14 mRNA (PMID 37567420)
- [the compound co-treated with Cholesterol, Dietary co-treated with Dietary Sucrose co-treated with Fructose co-treated with Glucose] results in decreased expression of SLC17A2 mRNA (PMID 37567420)
- [the compound co-treated with Cholesterol, Dietary co-treated with Dietary Sucrose co-treated with Fructose co-treated with Glucose co-treated with Herbicides] results in increased expression of SLC17A8 mRNA (PMID 37567420)
- [the compound co-treated with Cholesterol, Dietary co-treated with Dietary Sucrose co-treated with Fructose co-treated with Glucose] results in decreased expression of SLC17A8 mRNA (PMID 37567420)
- [the compound co-treated with Cholesterol, Dietary co-treated with Dietary Sucrose co-treated with Fructose co-treated with Glucose] results in decreased expression of SLC22A19 mRNA (PMID 37567420)
- [the compound co-treated with Cholesterol, Dietary co-treated with Dietary Sucrose co-treated with Fructose co-treated with Glucose] results in decreased expression of SLC22A26 mRNA (PMID 37567420)
- [the compound co-treated with Cholesterol, Dietary co-treated with Dietary Sucrose co-treated with Fructose co-treated with Glucose co-treated with 2,4-Dichlorophenoxyacetic Acid] results in decreased expression of SLC22A3 mRNA (PMID 37567420)
- [the compound co-treated with Cholesterol, Dietary co-treated with Dietary Sucrose co-treated with Fructose co-treated with Glucose] results in decreased expression of SLC22A7 mRNA (PMID 37567420)
- [the compound co-treated with Cholesterol, Dietary co-treated with Dietary Sucrose co-treated with Fructose co-treated with Glucose co-treated with 2,4-Dichlorophenoxyacetic Acid] results in decreased expression of SLC26A3 mRNA (PMID 37567420)
- [the compound co-treated with Cholesterol, Dietary co-treated with Dietary Sucrose co-treated with Fructose co-treated with Glucose] results in increased expression of SLC26A6 mRNA (PMID 37567420)
- [the compound co-treated with Ethanol co-treated with High Fructose Corn Syrup] results in decreased expression of SLC2A14 protein (PMID 37023972)
- m-trifluoromethyl-diphenyl diselenide inhibits the reaction [[the compound co-treated with Ethanol co-treated with High Fructose Corn Syrup] results in decreased expression of SLC2A14 protein] (PMID 37023972)
- Atrazine promotes the reaction [[the compound co-treated with Cholesterol co-treated with Sucrose] results in increased expression of SLC2A2 mRNA] (PMID 24440342)
- cypermethrin promotes the reaction [[the compound co-treated with Cholesterol co-treated with Sucrose] results in increased expression of SLC2A2 mRNA] (PMID 24440342)
- Ethinyl Estradiol promotes the reaction [[the compound co-treated with Cholesterol co-treated with Sucrose] results in increased expression of SLC2A2 mRNA] (PMID 24440342)
- [the compound co-treated with Cholesterol co-treated with Sucrose] results in increased expression of SLC2A2 mRNA (PMID 24440342)
- [the compound co-treated with Ethanol co-treated with High Fructose Corn Syrup] results in decreased expression of SLC2A2 protein (PMID 37023972)
- m-trifluoromethyl-diphenyl diselenide inhibits the reaction [[the compound co-treated with Ethanol co-treated with High Fructose Corn Syrup] results in decreased expression of SLC2A2 protein] (PMID 37023972)
- [the compound co-treated with Cholesterol, Dietary co-treated with Dietary Sucrose co-treated with Fructose co-treated with Glucose co-treated with Glyphosate] results in decreased expression of SLC38A11 mRNA (PMID 37567420)
- [the compound co-treated with Cholesterol, Dietary co-treated with Dietary Sucrose co-treated with Fructose co-treated with Glucose] results in decreased expression of SLC38A4 mRNA (PMID 37567420)
- [the compound co-treated with Cholesterol, Dietary co-treated with Dietary Sucrose co-treated with Fructose co-treated with Glucose] results in decreased expression of SLC47A2 mRNA (PMID 37567420)
- [the compound co-treated with Cholesterol, Dietary co-treated with Dietary Sucrose co-treated with Fructose co-treated with Glucose] results in increased expression of SLC5A10 mRNA (PMID 37567420)
- [the compound co-treated with Cholesterol, Dietary co-treated with Dietary Sucrose co-treated with Fructose co-treated with Glucose] results in decreased expression of SLC5A4A mRNA (PMID 37567420)
- [the compound co-treated with Cholesterol, Dietary co-treated with Dietary Sucrose co-treated with Fructose co-treated with Glucose] results in increased expression of SLC5A7 mRNA (PMID 37567420)
- [the compound co-treated with Cholesterol, Dietary co-treated with Dietary Sucrose co-treated with Fructose co-treated with Glucose] results in increased expression of SLC6A7 mRNA (PMID 37567420)
- [the compound co-treated with Cholesterol, Dietary co-treated with Dietary Sucrose co-treated with Fructose co-treated with Glucose] results in increased expression of SLC7A10 mRNA (PMID 37567420)
- [the compound co-treated with Cholesterol, Dietary co-treated with Dietary Sucrose co-treated with Fructose co-treated with Glucose] results in increased expression of SLC7A12 mRNA (PMID 37567420)
- [the compound co-treated with Cholesterol, Dietary co-treated with Dietary Sucrose co-treated with Fructose co-treated with Glucose] results in decreased expression of SLCO1A1 mRNA (PMID 37567420)
- [the compound co-treated with Cholesterol, Dietary co-treated with Dietary Sucrose co-treated with Fructose co-treated with Glucose co-treated with Glyphosate] results in increased expression of SLFN9 mRNA (PMID 37567420)
- [the compound co-treated with Cholesterol, Dietary co-treated with Dietary Sucrose co-treated with Fructose co-treated with Glucose] results in decreased expression of SLFNL1 mRNA (PMID 37567420)
- [the compound co-treated with Cholesterol, Dietary co-treated with Dietary Sucrose co-treated with Fructose co-treated with Glucose] results in decreased expression of SLITRK6 mRNA (PMID 37567420)
- [the compound co-treated with Cholesterol, Dietary co-treated with Dietary Sucrose co-treated with Fructose co-treated with Glucose co-treated with 2,4-Dichlorophenoxyacetic Acid] results in increased expression of SMGC mRNA (PMID 37567420)
- [the compound co-treated with Cholesterol, Dietary co-treated with Dietary Sucrose co-treated with Fructose co-treated with Glucose] results in decreased expression of SMGC mRNA (PMID 37567420)
- [the compound co-treated with Cholesterol, Dietary co-treated with Dietary Sucrose co-treated with Fructose co-treated with Glucose] results in decreased expression of SNAI3 mRNA (PMID 37567420)
- [the compound co-treated with Cholesterol, Dietary co-treated with Dietary Sucrose co-treated with Fructose co-treated with Glucose] results in increased expression of SNHG7OS mRNA (PMID 37567420)
- [the compound co-treated with Cholesterol, Dietary co-treated with Dietary Sucrose co-treated with Fructose co-treated with Glucose co-treated with Herbicides] results in increased expression of SNORD49A mRNA (PMID 37567420)
- [the compound co-treated with Cholesterol, Dietary co-treated with Dietary Sucrose co-treated with Fructose co-treated with Glucose] results in decreased expression of SOCS2 mRNA (PMID 37567420)
- [the compound co-treated with Ethanol co-treated with High Fructose Corn Syrup] results in increased activity of SOD1 protein (PMID 37023972)
- [the compound co-treated with Cholesterol, Dietary co-treated with Dietary Sucrose co-treated with Fructose co-treated with Glucose co-treated with Herbicides] results in increased expression of SORCS1 mRNA (PMID 37567420)
- [the compound co-treated with Cholesterol, Dietary co-treated with Dietary Sucrose co-treated with Fructose co-treated with Glucose] results in decreased expression of SORCS1 mRNA (PMID 37567420)
- [the compound co-treated with Cholesterol, Dietary co-treated with Dietary Sucrose co-treated with Fructose co-treated with Glucose] results in decreased expression of SOX2OT mRNA (PMID 37567420)
- [the compound co-treated with Cholesterol, Dietary co-treated with Dietary Sucrose co-treated with Fructose co-treated with Glucose] results in increased expression of SOX9 mRNA (PMID 37567420)
- [the compound co-treated with Cholesterol, Dietary co-treated with Dietary Sucrose co-treated with Fructose co-treated with Glucose co-treated with Herbicides] results in decreased expression of SP7 mRNA (PMID 37567420)
- [the compound co-treated with Cholesterol, Dietary co-treated with Dietary Sucrose co-treated with Fructose co-treated with Glucose co-treated with Glyphosate] results in decreased expression of SPACA9 mRNA (PMID 37567420)
- [the compound co-treated with Cholesterol, Dietary co-treated with Dietary Sucrose co-treated with Fructose co-treated with Glucose co-treated with Herbicides] results in decreased expression of SPATA20 mRNA (PMID 37567420)
- [the compound co-treated with Cholesterol, Dietary co-treated with Dietary Sucrose co-treated with Fructose co-treated with Glucose] results in increased expression of SPATA20 mRNA (PMID 37567420)
- [the compound co-treated with Cholesterol, Dietary co-treated with Dietary Sucrose co-treated with Fructose co-treated with Glucose] results in increased expression of SPIB mRNA (PMID 37567420)
- [the compound co-treated with Cholesterol, Dietary co-treated with Dietary Sucrose co-treated with Fructose co-treated with Glucose co-treated with Herbicides] results in increased expression of SPMIP7 mRNA (PMID 37567420)
- [the compound co-treated with Cholesterol, Dietary co-treated with Dietary Sucrose co-treated with Fructose co-treated with Glucose co-treated with 2,4-Dichlorophenoxyacetic Acid] results in decreased expression of SPP1 mRNA (PMID 37567420)
- [the compound co-treated with Cholesterol, Dietary co-treated with Dietary Sucrose co-treated with Fructose co-treated with Glucose] results in increased expression of SPP1 mRNA (PMID 37567420)
- [the compound co-treated with Cholesterol, Dietary co-treated with Dietary Sucrose co-treated with Fructose co-treated with Glucose] results in increased expression of SPRR2A3 mRNA (PMID 37567420)
- [the compound co-treated with Cholesterol, Dietary co-treated with Dietary Sucrose co-treated with Fructose co-treated with Glucose co-treated with 2,4-Dichlorophenoxyacetic Acid] results in increased expression of SPTA1 mRNA (PMID 37567420)
- [the compound co-treated with Cholesterol, Dietary co-treated with Dietary Sucrose co-treated with Fructose co-treated with Glucose co-treated with Glyphosate] results in decreased expression of SPTLC3 mRNA (PMID 37567420)
- [the compound co-treated with Cholesterol co-treated with Sucrose co-treated with Atrazine] results in increased expression of SREBF1 mRNA (PMID 24440342)
- [the compound co-treated with Cholesterol co-treated with Sucrose co-treated with Ethinyl Estradiol] results in increased expression of SREBF1 mRNA (PMID 24440342)
- [the compound co-treated with Cholesterol, Dietary co-treated with Dietary Sucrose co-treated with Fructose co-treated with Glucose] results in increased expression of STAC2 mRNA (PMID 37567420)
- [the compound co-treated with Cholesterol, Dietary co-treated with Dietary Sucrose co-treated with Fructose co-treated with Glucose co-treated with Glyphosate] results in increased expression of STAT1 mRNA (PMID 37567420)
- [the compound co-treated with Cholesterol, Dietary co-treated with Dietary Sucrose co-treated with Fructose co-treated with Glucose] results in decreased expression of STMND1 mRNA (PMID 37567420)
- [the compound co-treated with Cholesterol, Dietary co-treated with Dietary Sucrose co-treated with Fructose co-treated with Glucose] results in increased expression of STRA6 mRNA (PMID 37567420)
- [the compound co-treated with Cholesterol, Dietary co-treated with Dietary Sucrose co-treated with Fructose co-treated with Glucose co-treated with Herbicides] results in increased expression of STUM mRNA (PMID 37567420)
- [the compound co-treated with Cholesterol, Dietary co-treated with Dietary Sucrose co-treated with Fructose co-treated with Glucose co-treated with 2,4-Dichlorophenoxyacetic Acid] results in increased expression of STX19 mRNA (PMID 37567420)
- [the compound co-treated with Cholesterol, Dietary co-treated with Dietary Sucrose co-treated with Fructose co-treated with Glucose] results in increased expression of SULT4A1 mRNA (PMID 37567420)
- [the compound co-treated with Cholesterol, Dietary co-treated with Dietary Sucrose co-treated with Fructose co-treated with Glucose co-treated with Herbicides] results in decreased expression of SYNDIG1 mRNA (PMID 37567420)
- [Ethanol co-treated with High Fructose Corn Syrup co-treated with the compound] results in decreased expression of SYP protein (PMID 37054933)
- m-trifluoromethyl-diphenyl diselenide inhibits the reaction [[Ethanol co-treated with High Fructose Corn Syrup co-treated with the compound] results in decreased expression of SYP protein] (PMID 37054933)
- [the compound co-treated with Cholesterol, Dietary co-treated with Dietary Sucrose co-treated with Fructose co-treated with Glucose co-treated with Glyphosate] results in increased expression of TAP1 mRNA (PMID 37567420)
- [the compound co-treated with Cholesterol, Dietary co-treated with Dietary Sucrose co-treated with Fructose co-treated with Glucose co-treated with 2,4-Dichlorophenoxyacetic Acid] results in decreased expression of TBX15 mRNA (PMID 37567420)
- [the compound co-treated with Cholesterol, Dietary co-treated with Dietary Sucrose co-treated with Fructose co-treated with Glucose co-treated with Glyphosate] results in increased expression of TBX4 mRNA (PMID 37567420)
- [the compound co-treated with Cholesterol, Dietary co-treated with Dietary Sucrose co-treated with Fructose co-treated with Glucose] results in decreased expression of TC2N mRNA (PMID 37567420)
- [the compound co-treated with Cholesterol, Dietary co-treated with Dietary Sucrose co-treated with Fructose co-treated with Glucose co-treated with 2,4-Dichlorophenoxyacetic Acid] results in decreased expression of TDRD9 mRNA (PMID 37567420)
- [the compound co-treated with Cholesterol, Dietary co-treated with Dietary Sucrose co-treated with Fructose co-treated with Glucose co-treated with Glyphosate] results in increased expression of TESPA1 mRNA (PMID 37567420)
- [the compound co-treated with Cholesterol, Dietary co-treated with Dietary Sucrose co-treated with Fructose co-treated with Glucose co-treated with Herbicides] results in increased expression of TEX51 mRNA (PMID 37567420)
- [the compound co-treated with Cholesterol, Dietary co-treated with Dietary Sucrose co-treated with Fructose co-treated with Glucose co-treated with Herbicides] results in increased expression of TGM4 mRNA (PMID 37567420)
- [the compound co-treated with Cholesterol, Dietary co-treated with Dietary Sucrose co-treated with Fructose co-treated with Glucose co-treated with Glyphosate] results in decreased expression of TGM5 mRNA (PMID 37567420)
- [the compound co-treated with Cholesterol, Dietary co-treated with Dietary Sucrose co-treated with Fructose co-treated with Glucose co-treated with Herbicides] results in increased expression of THEMIS mRNA (PMID 37567420)
- [the compound co-treated with Cholesterol, Dietary co-treated with Dietary Sucrose co-treated with Fructose co-treated with Glucose co-treated with Glyphosate] results in increased expression of THEMIS2 mRNA (PMID 37567420)
- [the compound co-treated with Cholesterol, Dietary co-treated with Dietary Sucrose co-treated with Fructose co-treated with Glucose] results in increased expression of TIMP1 mRNA (PMID 37567420)
- [the compound co-treated with Cholesterol, Dietary co-treated with Dietary Sucrose co-treated with Fructose co-treated with Glucose co-treated with 2,4-Dichlorophenoxyacetic Acid] results in decreased expression of TLCD2 mRNA (PMID 37567420)
- [the compound co-treated with Cholesterol, Dietary co-treated with Dietary Sucrose co-treated with Fructose co-treated with Glucose] results in increased expression of TLR2 mRNA (PMID 37567420)
- [the compound co-treated with Cholesterol, Dietary co-treated with Dietary Sucrose co-treated with Fructose co-treated with Glucose] results in increased expression of TLR8 mRNA (PMID 37567420)

Compound: lard (MeSH C029310)
